Organism: Lactobacillus fermentum IFO 3956
Source: RegPrecise 3
Regulator type: Transcription factor
Regulation mode: repressor
Size: 2 genes in 2 operons
Method: comparative genomics reconstruction; positions are relative to the first gene's start codon

Regulated operons:
Operon scrA
  Site: TATGTCAAACGGTTGACAAT at -106 (score 5.9)
  scrA (LAF_1578): Sucrose-specific PTS system, EIIABC component (EC 2.7.1.69)
Operon scrB
  Site: TATGCTAATCGATTGACAGC at -73 (score 5.5)
  scrB (LAF_1580): Sucrose-6-phosphate hydrolase (EC 3.2.1.26)

Regulon: ScrR regulon
Biological process: Sucrose utilization
Effector: Sucrose-6-phosphate
Regulator family: LacI
Regulator locus tag: LAF_1819
Regulog: ScrR - Lactobacillaceae
